Organism: Homo sapiens

Receptors in cell-cell communication lists:
1. CD177 (CD177 antigen): listed by ConnectomeDB2025; PMID 30236159

Ligand: PRTN3
Protein name: Myeloblastin